Involvement of PPARs in the Peculiar Energetic Metabolism of Tumor Cells
PMC6073339

Candidate Homo sapiens genes, from OCR of the figure and alias matching: FAS, PPARA, CCND1, CPT1C, CPT1A, SRC, HMGCS2, ODC1, KLF2, NR1D1
